Caspase-2 death signaling pathway
Caspase-2 is essential for c-Jun transcriptional activation and Bim induction in neuron death. Ying Y. Jean, et al. Biochem J. ;455(1):15-25. PMC3905453, F8

Possible Homo sapiens genes, matched automatically to the figure's text: MAPK8, JUN, CRADD, BCL2L11, NGF, CASP2, MAPK9, MAPK10
